Pathway figure: RUNX3 and p53 act independently and in concert to elicit their tumour suppressive function
Paper: Functional relationship between p53 and RUNX proteins. Suk-Chul Bae, et al. J Mol Cell Biol. 2019 Mar;11(3):224-230. PMC6478125, Figure 1
Automatic matches of the figure's words to Homo sapiens gene names (unchecked): ATR, ATM, RUNX3, BRD2

Caption: RUNX3 and p53 act independently and in concert to elicit their tumour suppressive function. (A) DNA damage or oncogene-induced replication stress induces ATR/ATM-mediated checkpoint activation. Activation of checkpoint machinery induces interaction between RUNX3 and p300, which in turn stabilizes phosphorylated and acetylated p53 to allow transcription of p53-dependent genes for cell cycle arrest or apoptosis. (B) On the other hand, oncogene activation induces mitogenic signalling by activation of downstream MEK1–ERK1 pathway. Mode 1: this signalling event allows the interaction between RUNX3–p300–BRD2 inducing transcription of ARF. ARF expression stabilizes p53 at protein level allowing transcription of p53 target genes. Mode 2: mitogenic signalling stimulates RUNX3–BRD2–pRB complex formation. This complex binds onto p21 promoter through RUNX-binding sites and induces p21 expression. Prolonged p21 expression inhibits further cell cycle progression.
